Organism: Shewanella denitrificans (strain OS217 / ATCC BAA-1090 / DSM 15013)

Sub-pathway: pyridoxine 5'-phosphate from D-erythrose 4-phosphate
Step 1 of 5: D-erythrose-4-phosphate dehydrogenase, gene epd (Sden_1084), UniProt Q12QA4, EC 1.2.1.72
  D-erythrose 4-phosphate + NAD(+) + H2O = 4-phospho-D-erythronate + NADH + 2 H(+) [RHEA:12056]
  Location: Cytoplasm
  Function: Catalyzes the NAD-dependent conversion of D-erythrose 4-phosphate to 4-phosphoerythronate.
  Evidence for the pathway: by sequence model
Step 2 of 5: Erythronate-4-phosphate dehydrogenase, gene pdxB (Sden_1483), UniProt Q12P58, EC 1.1.1.290
  4-phospho-D-erythronate + NAD(+) = (R)-3-hydroxy-2-oxo-4-phosphooxybutanoate + NADH + H(+) [RHEA:18829]
  Location: Cytoplasm
  Evidence for the pathway: by sequence model
Step 3 of 5: Phosphoserine aminotransferase, gene serC (Sden_1947), UniProt Q12MU6, EC 2.6.1.52
  O-phospho-L-serine + 2-oxoglutarate = 3-phosphooxypyruvate + L-glutamate [RHEA:14329]
  4-(phosphooxy)-L-threonine + 2-oxoglutarate = (R)-3-hydroxy-2-oxo-4-phosphooxybutanoate + L-glutamate [RHEA:16573]
  Cofactors: pyridoxal 5'-phosphate
  Location: Cytoplasm
  Function: Catalyzes the reversible conversion of 3-phosphohydroxypyruvate to phosphoserine and of 3-hydroxy-2-oxo-4-phosphonooxybutanoate to phosphohydroxythreonine.
  Evidence for the pathway: by sequence model
Step 4 of 5: 4-hydroxythreonine-4-phosphate dehydrogenase, gene pdxA (Sden_2887), UniProt Q12K60, EC 1.1.1.262
  4-(phosphooxy)-L-threonine + NAD(+) = 3-amino-2-oxopropyl phosphate + CO2 + NADH [RHEA:32275]
  Cofactors: Zn(2+), Mg(2+), Co(2+)
  Location: Cytoplasm
  Function: Catalyzes the NAD(P)-dependent oxidation of 4-(phosphooxy)-L-threonine (HTP) into 2-amino-3-oxo-4-(phosphooxy)butyric acid which spontaneously decarboxylates to form 3-amino-2-oxopropyl phosphate (AHAP).
  Evidence for the pathway: by sequence model

Pathway: pyridoxine 5'-phosphate biosynthesis (cofactor biosynthesis) in Shewanella denitrificans (strain OS217 / ATCC BAA-1090 / DSM 15013).
